MNXR168647: reaction in the MetaNetX namespace

Reaction: N-(15Z-tetracosenoyl)-sphing-4-enine (MNXM168677) + H(+) (MNXM1) + phosphocholine (MNXM229) = N-(15Z-tetracosenoyl)sphing-4-enine-1-phosphocholine (MNXM82266) + H2O (WATER)
Mass and charge balanced.

The same reaction in each source database:
- Rhea 45320: N-(15Z-tetracosenoyl)sphing-4-enine-1-phosphocholine + H2O = N-(15Z-tetracosenoyl)-sphing-4-enine + phosphocholine + H(+)
